# SESN2
Organism: Homo sapiens

Complexes listed under this subunit:
1. SESN2 x5 [PDB; PDB:5cuf, PDB:6n0m, PDB:5dj4, PDB:5t0n]